Pathway: heme O biosynthesis
Organism: Cutibacterium acnes (strain DSM 16379 / KPA171202) (Propionibacterium acnes)

Class: Porphyrin-containing compound metabolism

Sub-pathway: heme O from protoheme
Step 1 of 1: Protoheme IX farnesyltransferase, gene ctaB (PPA1561), UniProt Q6A7G0, EC 2.5.1.141
  heme b + (2E,6E)-farnesyl diphosphate + H2O = Fe(II)-heme o + diphosphate [RHEA:28070]
  Location: Cell membrane; Multi-pass membrane protein
  Function: Converts heme B (protoheme IX) to heme O by substitution of the vinyl group on carbon 2 of heme B porphyrin ring with a hydroxyethyl farnesyl side group.
  Evidence for the pathway: by sequence model
